# Loratadine (JAN/USP/INN)
KEGG drug D00364
Also called: Claritin (TN)

## Properties
* Formula: C22H23ClN2O2
* Exact mass: 382.1448
* Mol weight: 382.88

## Efficacy
* Antiallergic, H1 receptor antagonist

## Targets
* HRH1

## Pathways of the targets
* Neuroactive ligand-receptor interaction (hsa04080)
* Inflammatory mediator regulation of TRP channels (hsa04750)

## Metabolism
* Enzyme: CYP2D6, CYP3A4

## Class
* Anti-allergic agent
* DG01557  Histamine receptor antagonist
* DG01482  Histamine receptor H1 antagonist
* Dermatological agent
* DG03243  Atopic dermatitis agent
* Metabolizing enzyme substrate
* DG01644  CYP2D6 substrate
* DG01633  CYP3A/CYP3A4 substrate
* DG02913  CYP3A4 substrate

## Classification
* Anatomical Therapeutic Chemical (ATC) classification > R RESPIRATORY SYSTEM > R06 ANTIHISTAMINES FOR SYSTEMIC USE > R06A ANTIHISTAMINES FOR SYSTEMIC USE > R06AX Other antihistamines for systemic use > R06AX13 Loratadine
* Therapeutic category of drugs in Japan > 4  Agents affecting cellular function > 44  Allergic agents > 449  Miscellaneous > 4490  Miscellaneous
* Risk category of Japanese OTC drugs > Second-class OTC drugs > Inorganic and organic chemicals > Loratadine
* Drug groups > Anti-allergic agent > DG01557  Histamine receptor antagonist > DG01482  Histamine receptor H1 antagonist
* Drug groups > Dermatological agent > DG03243  Atopic dermatitis agent
* Drug groups > Metabolizing enzyme substrate > DG01644  CYP2D6 substrate
* Drug groups > Metabolizing enzyme substrate > DG01633  CYP3A/CYP3A4 substrate > DG02913  CYP3A4 substrate
* Target-based classification of drugs > G Protein-coupled receptors > Rhodopsin family > Histamine > HRH1
* New drug approvals in Japan [br08318.html] > Drugs with new active ingredients
* Drug metabolizing enzymes and transporters [br08309.html] > Drug metabolizing enzymes
* Rx-to-OTC switch list in the USA [br08315.html]
* Rx-to-OTC switch list in Japan [br08314.html]

## Comment
* Therapeutic category: 4490
* ATC code: R06AX13
* Product: D00364<JP/US>

## Cross-references
* CAS: 79794-75-5
* PubChem: 7847430
* ChEBI: 6538
* LigandBox: D00364
* J-GLOBAL: J23.749C
